Organism: Homo sapiens
Category: Metabolic

## Summary
Metabolites of Ajmaline are predicted with biotransformer.

## Proteins
Cytochrome P450 3A4 (CYP3A4, P08684)

## Compounds and other labels in the diagram
Ajmaline; Liver

## References
PMID 35536252

Pathway: Ajmaline Predicted Metabolism Pathway new (PW175962)